Chlorophyllide (cpd01449) in ModelSEED biochemistry

formula C35H33MgN4O5, charge -1, mass 613.0; SMILES C=CC1:C(C):C2:C:C3:[N]4->[Mg]56[N]:2:C:1:C:C1:C(C):C(CC):C(:C:C2:C(C):C7:C(:C(:C:4[C@@H](CCC(=O)[O-])[C@@H]3C)C(C(=O)OC)C7=O):[N]:25):[N]:1~6; InChIKey MTSVFNLQTFRWIY-OFRAGYPNSA-M

Synonyms: Chlorophyllide a; chlorophyllide a

KEGG C02139; MetaCyc CHLOROPHYLLIDE-A; BiGG chlld

Formed in:
- H2O + Chlorophyll a <=> 2 H+ + Phytol + Chlorophyllide (rxn03895, EC 3.1.1.14)
- NADPH + H+ + Divinyl chlorophyllide a <=> NADP + Chlorophyllide (rxn04159, EC 1.3.1.75)
- H2O + ATP + H+ + Protochlorophyllide <=> ADP + Phosphate + Chlorophyllide (rxn04160, EC 1.18.-.-, 1.3.7.7)
- H2O + Chlorophyll <=> Phytol + Chlorophyllide (rxn19302, EC 3.1.1.14)
- Chlorophyll <=> Phytol + Chlorophyllide (rxn30629)
- NADPH [inside] + Monovinyl Chlorophyllide [inside] <=> NADP [outside] + Chlorophyllide [inside] (rxn34016)
- NADPH + monovinyl protochlorophyllide a + photon (417 to 472 nm, indigo/blue) <=> NADP + Chlorophyllide (rxn35405)
- NADPH + monovinyl protochlorophyllide a + photon (608 to 666 nm, orange/red) <=> NADP + Chlorophyllide (rxn35406)
- H2O + ATP + H+ + monovinyl protochlorophyllide a <=> ADP + Phosphate + Chlorophyllide (rxn35407)
- ADP + Phosphate + 3-Vinylbacteriochlorophyllide a + 2 Oxidized-ferredoxins <=> H2O + ATP + H+ + Chlorophyllide + 2 Reduced-ferredoxins (rxn43800)
- NADPH + H+ => NADP + Chlorophyllide (rxn44224, EC 1.3.1.75)
Consumed in:
- NADP + Chlorophyllide <=> NADPH + H+ + Protochlorophyllide (rxn02716, EC 1.3.1.33)
- Chlorophyllide + Phytyl diphosphate <=> PPi + Mg + Bacterio-pheophytins (rxn03280)
- 2 H+ + Chlorophyllide + Phytyl diphosphate <=> PPi + Chlorophyll a (rxn04161, EC 2.5.1.62)
- Chlorophyllide + Phytyl diphosphate <=> PPi + Bacterio-chlorophylls (rxn06789)
- NADPH + O2 + H+ + Chlorophyllide => H2O + NADP + 7-Hydroxychlorophyllide a (rxn11737, EC 1.13.12.14, 1.14.13.122)
- 2 H+ + Chlorophyllide <=> Mg + Pheophorbide a (rxn15901, EC 4.99.1.10)
- 2 H+ + Chlorophyllide + Reducedferredoxin <=> Oxidizedferredoxin + 3-Vinylbacteriochlorophyllide a (rxn15923)
- H2O + Chlorophyllide <=> 3-Hydroxyethylchlorophyllide a (rxn15929, EC 4.2.1.-, 4.2.1.165)
- Chlorophyllide <=> 3-Vinylbacteriochlorophyllide d (rxn15931)
- Chlorophyllide => 7-Hydroxychlorophyllide a (rxn15936)
- 2 H2O + 2 ATP + Chlorophyllide + Reduced-ferredoxins <=> 2 ADP + 2 Phosphate + 4 H+ + monovinyl protochlorophyllide a + Oxidized-ferredoxins (rxn22222, EC 1.3.7.7)
- 2 NADPH + 2 O2 + 2 H+ + Chlorophyllide => 3 H2O + 2 NADP + Chlorophyllide b (rxn23645, EC 1.14.13.122)
- H+ + Geranylgeranyl diphosphate + Chlorophyllide <=> PPi + GG-chl a (rxn24357, EC 2.5.1.-)
- H2O + ATP + H+ + Chlorophyllide <=> ADP + Phosphate + 3-Vinylbacteriochlorophyllide a (rxn25155)
- NADP + Chlorophyllide <=> NADPH + H+ + monovinyl protochlorophyllide a (rxn26498, EC 1.3.1.33)
- NADPH + O2 + Chlorophyllide => NADP + 7-Hydroxychlorophyllide a (rxn30915)
- NADPH + O2 + H+ + Chlorophyllide <=> H2O + NADP + 7-hydroxy-chlorophyllide a (rxn33399)
- Geranylgeranyl diphosphate + Chlorophyllide <=> PPi + H+ + geranylgeranyl-Chlorophyllide a (rxn35380)
- O2 + Chlorophyllide => H2O + Chlorophyllide b (rxn35385)
- 2 ADP + 2 Phosphate + Chlorophyllide + Oxidizedferredoxin <=> 2 H2O + 2 ATP + Protochlorophyllide + Reducedferredoxin (rxn39679)
- H2O + ATP + Chlorophyllide + AH2 <=> ADP + Phosphate + A + 3-Vinylbacteriochlorophyllide a (rxn39928, EC 1.3.99.35)
- 2 ADP + 2 Phosphate + Chlorophyllide + 2 Oxidized-ferredoxins <=> 2 H2O + 2 ATP + 2 Reduced-ferredoxins (rxn40962, EC 1.3.7.7)
- Chlorophyllide + 2 Oxidized-ferredoxins <=> 2 H+ + 2 Reduced-ferredoxins (rxn41329, EC 1.3.7.13)
- NADP + Chlorophyllide <=> NADPH + H+ + hn (rxn42262, EC 1.3.1.33)
- H2O + Chlorophyllide <=> CO2 + Methanol + 3V[E,M]-bacteriochlorophyllide d (rxn45251, EC 3.1.1.100)
- O2 + Chlorophyllide <=> Mg + Dinoflagellate luciferin (rxn45869)